Organism: Homo sapiens
Category: Metabolic

## Proteins
Cytochrome P450 3A4 (CYP3A4, P08684)

## Compounds and other labels in the diagram
Liver; Tolfenamic acid

## Description
Metabolites of Tolfenamic acid are predicted with biotransformer.

## References
PMID 35536252, PMID 11181494, PMID 3460094, PMID 3267210

Pathway: Tolfenamic acid Predicted Metabolism Pathway (SMP0174765, PW176443)